Automatic matches of the figure's words to Homo sapiens gene names (unchecked): EGF, TGFA, MTOR
Automatic matches of the figure's words to Mus musculus gene names (unchecked): Egf, Tgfa, Mtor

Caption: The signaling pathways activated either directly or due to cross-activation is MAPK and AKT/mTOR signaling. All ligands signal via these pathways to positively regulate proliferation and metastasis. Separately, an event that only occurs in a subset of GEP-NENs (Small-intestine NENs), TGFβ and CTGF activate fibrogenic pathways resulting in local (peritoneal) or distant (cardiac) disease. The common activation of RAS/RAF signaling suggests that therapeutic agents that target elements of this pathway may be potentially effective in NENs.
Paper: EGFR/TGFα and TGFβ/CTGF Signaling in Neuroendocrine Neoplasia: Theoretical Therapeutic Targets. M. Kidd, et al. Neuroendocrinology. ;97(1):35-44. PMC3684083, F4
Pathway figure: EGFR/TGFA and TGFB/CTGF Signaling in Neuroendocrine Neoplasia: Theoretical Therapeutic Targets
